TLR8 (Homo sapiens): relations recorded in Comparative Toxicogenomics Database

TLR8 is affected by 17beta-estradiol [PMID 22217510]; Arsenic [PMID 27838757]; S-(1,2-dichlorovinyl)-L-cysteine [PMID 35811015]; aflatoxin B1 [PMID 30157460]; all-trans-retinoic acid [PMID 33167477]; bafilomycin A1 [PMID 21398612]; beta-naphthoflavone [PMID 32858204]; chloroquine [PMID 27385120]; diazinon [PMID 22964155]; lipopolysaccharide [PMID 35811015]; malathion [PMID 32069766]; metformin [PMID 29309887]; nickel atom [PMID 23195993, 24768652, 25583101]; norethisterone acetate [PMID 22217510]; ozone [PMID 35430440]; paclitaxel [PMID 29309887]; phosphorothioate oligonucleotide [PMID 27385120]; protein kinase inhibitor [PMID 28003376]; quinoline [PMID 17868034]; resiquimod [PMID 21398612, 25780039]; sodium arsenite [PMID 17879257].